A biochemical reaction

## Equation
L-Galactose + NAD+ <=> L-Galactono-1,4-lactone + NADH + H+

## Compounds
  NAD+ (C00003, C21H28N7O14P2)
  NADH (C00004, C21H29N7O14P2)
  H+ (C00080, H)
  L-Galactono-1,4-lactone (C01115, C6H10O6)
  L-Galactose (C01825, C6H12O6)

## Substrate-product pairs
  NAD+ / NADH (RC00001)
  L-Galactono-1,4-lactone / L-Galactose (RC00161)

## Pathways
  Ascorbate and aldarate metabolism (map00053)
  Metabolic pathways (map01100)
  Biosynthesis of secondary metabolites (map01110)
  Biosynthesis of cofactors (map01240)

## Modules
  Ascorbate biosynthesis, plants, fructose-6P => ascorbate (M00114)

Name of this reaction: L-galactose:NAD+ 1-oxidoreductase
KEGG reaction R07675

## Enzymes
  D-threo-aldose 1-dehydrogenase (EC 1.1.1.122)
  L-galactose 1-dehydrogenase (NAD+) (EC 1.1.1.316)

## Orthologs
  D-threo-aldose 1-dehydrogenase (K00064)
  L-galactose dehydrogenase (GalDH, K17744): Arabidopsis AT4G33670
  D-threo-aldose 1-dehydrogenase (HSD17B14, K28472): human HSD17B14

## Cross-references
  RHEA: 31562
